JWS Online model santolini1


The SBML for this model was obtained from the BioModels database (BioModels ID: BIOMD0000000199). Biomodels notes: "This is a model of neuronal Nitric Oxide Synthase expressed in Escherichia coli based on Santolini J. et al. J Biol Chem. (2001) 276(2):1233-43. Differing from the article, oxygen explicitly included in the reaction 2, 5 and 10 (numbers as in scheme 1 in the article). In the article the assumed oxygen concentration of 140 uM was included in the pseudo first order rate constant. Fig 2E in the article shows different time courses for citrulline and NO than the ones produced by this model. Dr. Santolini, one of the authors of the article, wrote that the legends in fig. 2E might be mixed up and should rather denote NO and NO3 instead of citrulline and NO." JWS Online curation: This model was curated by reproducing the figure 2D as described in the BioModels Notes. No additional changes were made.

A kinetic simulation model that describes catalysis and regulation in nitric-oxide synthase.

  • J Santolini
  • S Adak
  • CM Curran
  • DJ Stuehr
J. Biol. Chem. 2001; 276 (2): 1233-1243
Abstract
After initiating NO synthesis a majority of neuronal NO synthase (nNOS) quickly partitions into a ferrous heme-NO complex. This down-regulates activity and increases enzyme K(m,O(2)). To understand this process, we developed a 10-step kinetic model in which the ferric heme-NO enzyme forms as the immediate product of catalysis, and then partitions between NO dissociation versus reduction to a ferrous heme-NO complex. Rate constants used for the model were derived from recent literature or were determined here. Computer simulations of the model precisely described both pre-steady and steady-state features of nNOS catalysis, including NADPH consumption and NO production, buildup of a heme-NO complex, changes between pre-steady and steady-state rates, and the change in enzyme K(m,O(2)) in the presence or absence of NO synthesis. The model also correctly simulated the catalytic features of nNOS mutants W409F and W409Y, which are hyperactive and display less heme-NO complex formation in the steady state. Model simulations showed how the rate of heme reduction influences several features of nNOS catalysis, including populations of NO-bound versus NO-free enzyme in the steady state and the rate of NO synthesis. The simulation predicts that there is an optimum rate of heme reduction that is close to the measured rate in nNOS. Ratio between NADPH consumption and NO synthesis is also predicted to increase with faster heme reduction. Our kinetic model is an accurate and versatile tool for understanding catalytic behavior and will provide new perspectives on NOS regulation.

1e-06 mole
1000000.0 litre mole^(-1.0) second^(-1.0)
1e-06 mole litre^(-1.0)
1.0 second^(-1.0)
Compartments (id, dimensions, size)
cytosol 3.0 1.0
Species (id, initial quantity, compartment)
FeII FeII 0.0 cytosol
FeIII FeIII 1.0 cytosol
FeIII_NO FeIII_NO 0.0 cytosol
FeIII_star FeIII_star 0.0 cytosol
FeIII_t FeIII_t 0.0 cytosol
FeII_NO FeII_NO 0.0 cytosol
FeII_O2 FeII_O2 0.0 cytosol
FeII_star FeII_star 0.0 cytosol
FeII_star_O2 FeII_star_O2 0.0 cytosol
NADPH NADPH 40.0 cytosol
NADPplus NADPplus 0.0 cytosol
NO NO 0.0 cytosol
NO3 NO3 0.0 cytosol
O2 O2 140.0 cytosol
citrulline citruline 0.0 cytosol

Reactions (id, equation, then rate law)
r1 FeIII + NADPH > FeII + NADPplus

cytosol * k1 * FeIII
r10 FeII_NO + O2 > FeIII + NO3

cytosol * k10 * FeII_NO * O2
r2 FeII + O2 > FeII_O2

cytosol * k2 * FeII * O2
r3 FeII_O2 > FeIII_star

cytosol * k3 * FeII_O2
r4 FeIII_star + {0.5}NADPH > FeII_star + {0.5}NADPplus

cytosol * k4 * FeIII_star
r5 FeII_star + O2 > FeII_star_O2

cytosol * k5 * FeII_star * O2
r6 FeII_star_O2 > FeIII_NO + citrulline

cytosol * k6 * FeII_star_O2
r9 FeII_NO > FeII + NO

cytosol * k9 * FeII_NO
rF FeIII_NO > FeIII + NO

cytosol * k7 * FeIII_NO
rG FeIII_NO + {0.5}NADPH > FeII_NO + {0.5}NADPplus

cytosol * k8 * FeIII_NO

Global parameters

Id Value
k1 2.6 persec
k10 0.0013 peruMpersec
k2 0.9 peruMpersec
k3 26.0 persec
k4 2.6 persec
k5 0.9 peruMpersec
k6 26.0 persec
k7 5.0 persec
k8 2.6 persec
k9 0.0001 persec

Local parameters

Id Value Reaction

Assignment rules

FeIII_t = FeIII + FeIII_star

Rate rules

Algebraic rules

Trigger Assignments